Methylamine degradation in Methylophilus methylotrophus (Bacterium W3A1)

Class: One-carbon metabolism

Member: Methylamine utilization protein MauD, gene mauD, UniProt Q50232
  Location: Membrane; Single-pass membrane protein
  Function: May be specifically involved in the processing, transport, and/or maturation of the MADH beta-subunit.
Member: Methylamine utilization protein MauE, gene mauE, UniProt Q50231
  Location: Cell membrane; Multi-pass membrane protein
  Function: May be specifically involved in the processing, transport, and/or maturation of the MADH beta-subunit.
Member: Methylamine utilization protein MauF, gene mauF, UniProt Q50230
  Location: Cell membrane; Multi-pass membrane protein
Member: Methylamine utilization protein MauG, gene mauG, UniProt Q50233, EC 1.-.-.-
  Location: Periplasm
  Function: Involved in methylamine metabolism. Essential for the maturation of the beta subunit of MADH, presumably via a step in the biosynthesis of tryptophan tryptophylquinone (TTQ), the cofactor of MADH.
Member: Methylamine utilization protein MauL, gene mauL, UniProt Q50234
  Function: Probably involved in TTQ prosthetic group biosynthesis.
Member: Methylamine utilization ferredoxin-type protein MauM, gene mauM, UniProt Q50235
  Function: Involved in electron transfer.

Sub-pathway: formaldehyde from methylamine
Step 1 of 1: Methylamine dehydrogenase light chain, gene mauA, UniProt Q59543, EC 1.4.9.1
  2 oxidized [amicyanin] + methylamine + H2O = 2 reduced [amicyanin] + formaldehyde + NH4(+) + 2 H(+) [RHEA:30207]
  Cofactors: tryptophan tryptophylquinone residue
  Location: Periplasm
  Function: Methylamine dehydrogenase carries out the oxidation of methylamine. Electrons are passed from methylamine dehydrogenase to amicyanin.
